ABCC2 (ATP-binding cassette, sub-family C (CFTR/MRP), member 2)
Signalling relations curated in SPIKE. Organism: Homo sapiens.

Upstream: RARA regulates (effect not stated) ABCC2 by transcription regulation [Balmer 2005, PMID 16081280]